KEGG network diagram of cytokine-cytokine receptor interactionLarge white box: biological pathway map
PM2.5, component cause of severe metabolically abnormal obesity: An in silico, observational and analytical study. Sagrario Lobato, et al. Heliyon. 2024 Apr 15;10(7). PMC11004224, F8

KEGG network diagram of cytokine-cytokine receptor interactionLarge white box: biological pathway map. Small green boxes: genes or genetic products. Solid, black-tipped arrows: direct relationship or molecular interaction. In red are the proteins encoded by the FAT- PM2.5-DN signature in this pathway. (For interpretation of the references to colour in this figure legend, the reader is referred to the Web version of this article.)

Automatic matches of the figure's words to Homo sapiens gene names (unchecked): TNF, LTA, LTB, CNTFR, EDA, XCL2, TPO
